Possible Homo sapiens genes, matched automatically to the figure's text: IRAK1, TOLLIP, IRAK4, TRAF6, RELA, TIRAP, MYD88
Possible Mus musculus genes, matched automatically to the figure's text: Irak1, Tollip, Irak4, Traf6, Rela, Tirap, Myd88

Caption: The TRL2 pathway is activated by Tollip and results in IRAK suppression. Upon stimulation with IL-1, the Tollip-IRAK-1 complex is recruited to the IL-1 receptor complex causing IRAK-1 phosphorylation, dissociation from Tollip and TRAF6 activation. Tollip overexpression leads to the suppression of NF-kβ inhibition. Negative regulation of TLR signaling by Tollip may therefore serve to limit the production of pro-inflammatory mediators during the inflammation process following an infection.
Paper: Toll Like Receptors Signaling Pathways as a Target for Therapeutic Interventions. Agnieszka Jezierska, et al. Curr Signal Transduct Ther. ;6(3):428-440. PMC5376075, F3
Pathway figure: TRL2 pathway is activated by Tollip and results in IRAK suppression
